Drug: Sulfaphenazole (JAN/INN)
KEGG drug D01954
Also called: Sulphaphenazole; Sulfabid (TN)

[Properties]
- Formula: C15H14N4O2S
- Exact mass: 314.0837
- Mol weight: 314.36

[Efficacy]
- Antibacterial, Folic acid biosynthesis inhibitor

[Targets]
- dihydropteroate synthase

[Pathways of the targets]
- Folate biosynthesis (ko00790)

[Class]
- Antibacterial
- DG01787  Sulfonamide antibacterial
- DG01786  Long-acting sulfonamide

[Classification]
- Anatomical Therapeutic Chemical (ATC) classification > J ANTIINFECTIVES FOR SYSTEMIC USE > J01 ANTIBACTERIALS FOR SYSTEMIC USE > J01E SULFONAMIDES AND TRIMETHOPRIM > J01ED Long-acting sulfonamides > J01ED08 Sulfaphenazole
- Anatomical Therapeutic Chemical (ATC) classification > S SENSORY ORGANS > S01 OPHTHALMOLOGICALS > S01A ANTIINFECTIVES > S01AB Sulfonamides > S01AB05 Sulfafenazol
- Drug groups > Antibacterial > DG01787  Sulfonamide antibacterial > DG01786  Long-acting sulfonamide
- Antimicrobials > Antibacterials > Folic acid biosynthesis inhibitor > Long-acting sulfonamide

[Comment]
- ATC code: J01ED08 S01AB05

[Cross-references]
- CAS: 526-08-9
- PubChem: 7849016
- LigandBox: D01954
- NIKKAJI: J2.062A
